# ATP:macrolide 2'-O-phosphotransferase
KEGG reaction R03780

## Equation
ATP + Oleandomycin <=> ADP + Oleandomycin 2'-O-phosphate

## Compounds
- ATP (C00002, C10H16N5O13P3)
- ADP (C00008, C10H15N5O10P2)
- Oleandomycin (C01946, C35H61NO12)
- Oleandomycin 2'-O-phosphate (C03796, C35H62NO15P)

## Substrate-product pairs
- ATP / ADP (RC00002)
- Oleandomycin / Oleandomycin 2'-O-phosphate (RC00078)

## Enzymes
- macrolide 2'-kinase (EC 2.7.1.136)

## Cross-references
- RHEA: 18336
